Histidine metabolism in Escherichia coli HS
Subsystem of iEcHS_1320, a genome-scale metabolic model of Escherichia coli HS. It holds 1 reaction.

- H2O + Urocanate => 4-Imidazolone-5-propanoate in the cytosol. Urocanase (EC 4.2.1.49), no gene assigned. Closed in the default model.